Cell Envelope Biosynthesis in an organism that the file does not name
Subsystem of Published model iAN840m, a genome-scale metabolic model of an organism that the file does not name. It holds 31 reactions and 25 genes.
The model file names no subsystems; reactions are grouped by the subsystem or pathway that their identifiers have in BiGG, VMH, KEGG or MetaCyc, so a group may be only a fragment of its pathway.

reaction | equation | compartment | EC | gene rule | PMID
AACPS1: acyl [acyl carrier protein] synthetase (n C14:0) | acyl carrier protein + ATP_C10H12N5O13P3 + tetradecanoate n C140 -> AMP_C10H12N5O7P + Myristoyl ACP n C140ACP + Diphosphate_HO7P2 | cytosol | 6.2.1.20 | aas | -
AACPS2: acyl [acyl carrier protein] synthetase (n C14:1) | acyl carrier protein + ATP_C10H12N5O13P3 + tetradecenoate n C141 -> AMP_C10H12N5O7P + Diphosphate_HO7P2 + cis tetradec 7 enoyl acyl carrier protein n C141 | cytosol | 6.2.1.20 | aas | -
AACPS3: acyl [acyl carrier protein] synthetase (n C16:0) | acyl carrier protein + ATP_C10H12N5O13P3 + Hexadecanoate n C160 -> AMP_C10H12N5O7P + Palmitoyl ACP n C160ACP + Diphosphate_HO7P2 | cytosol | 6.2.1.20 | aas | -
AACPS4: acyl [acyl carrier protein] synthetase (n C16:1) | acyl carrier protein + ATP_C10H12N5O13P3 + Hexadecenoate n C161 -> AMP_C10H12N5O7P + cis hexadec 9 enoyl acyl carrier protein n C161 + Diphosphate_HO7P2 | cytosol | - | aas | -
AACPS5: acyl [acyl carrier protein] synthetase (n C18:1) | acyl carrier protein + ATP_C10H12N5O13P3 + octadecenoate n C181 -> AMP_C10H12N5O7P + cis octadec 11 enoyl acyl carrier protein n C181 + Diphosphate_HO7P2 | cytosol | - | aas | -
ALAALAr: D alanine D alanine ligase (reversible) | 2 D Alanine + ATP_C10H12N5O13P3 <-> ADP_C10H12N5O10P2 + D Alanyl D alanine + H_H + Phosphate_HO4P | cytosol | 6.3.2.4 | ddl | -
UGMDDS: UDP N acetylmuramoyl L alanyl D glutamyl meso 2,6 diaminopimeloyl D alanyl D alanine synthetase | D Alanyl D alanine + ATP_C10H12N5O13P3 + UDP N acetylmuramoyl L alanyl D gamma glutamyl meso 2 6 diaminopimelate -> ADP_C10H12N5O10P2 + H_H + Phosphate_HO4P + UDP N acetylmuramoyl L alanyl D glutamyl meso 2 6 diaminopimeloyl D alanyl D alanine | cytosol | 6.3.2.10 | murF | -
G1PTT: glucose 1 phosphate thymidylyltransferase | dTTP_C10H13N2O14P3 + D Glucose 1 phosphate + H_H -> dTDPglucose_C16H24N2O16P2 + Diphosphate_HO7P2 | cytosol | 2.7.7.24 | rffH | -
TDPGDH: dTDPglucose 4,6 dehydratase | dTDPglucose_C16H24N2O16P2 -> dTDP 4 dehydro 6 deoxy D glucose + H2O_H2O | cytosol | 4.2.1.46 | rffG | -
MI1PP: myo inositol 1 phosphatase | H2O_H2O + 1D myo Inositol 1 phosphate -> myo Inositol + Phosphate_HO4P | cytosol | 3.1.3.25 | suhB | -
UACMAMO: UDP N acetyl D mannosamine oxidoreductase | H2O_H2O + 2 NAD+ + UDP N acetyl D mannosamine -> 3 H_H + 2 Nicotinamide adenine dinucleotide reduced + UDP N acetyl D mannosaminouronate | cytosol | 1.1.1.336 | wecC | -
GOFUCR: GDP 4 oxo L fucose reductase | GDP 4 oxo L fucose + H_H + Nicotinamide adenine dinucleotide phosphate reduced -> GDP L fucose + NADP+ | cytosol | 1.1.1.271 | wcaG2 | -
UAGDP: UDP N acetylglucosamine diphosphorylase | N Acetyl D glucosamine 1 phosphate + H_H + UTP_C9H11N2O15P3 -> Diphosphate_HO7P2 + UDP N acetyl D glucosamine | cytosol | 2.7.7.23 | glmU | -
UAGCVT: UDP N acetylglucosamine 1 carboxyvinyltransferase | Phosphoenolpyruvate_C3H2O6P + UDP N acetyl D glucosamine -> Phosphate_HO4P + UDP N acetyl 3 O 1 carboxyvinyl D glucosamine | cytosol | 2.5.1.7 | murA | -
UAPGR: UDP N acetylenolpyruvoylglucosamine reductase | H_H + Nicotinamide adenine dinucleotide phosphate reduced + UDP N acetyl 3 O 1 carboxyvinyl D glucosamine -> NADP+ + UDP N acetylmuramate | cytosol | 1.3.1.98 | murB | -
UAMAS: UDP N acetylmuramoyl L alanine synthetase | L Alanine + ATP_C10H12N5O13P3 + UDP N acetylmuramate -> ADP_C10H12N5O10P2 + H_H + Phosphate_HO4P + UDP N acetylmuramoyl L alanine | cytosol | 6.3.2.8 | murC | -
UAMAGS: UDP N acetylmuramoyl L alanyl D glutamate synthetase | ATP_C10H12N5O13P3 + D Glutamate + UDP N acetylmuramoyl L alanine -> ADP_C10H12N5O10P2 + H_H + Phosphate_HO4P + UDP N acetylmuramoyl L alanyl D glutamate | cytosol | 6.3.2.9 | murD | -
UAAGDS: UDP N acetylmuramoyl L alanyl D glutamyl meso 2,6 diaminopimelate synthetase | meso 2 6 Diaminoheptanedioate + ATP_C10H12N5O13P3 + UDP N acetylmuramoyl L alanyl D glutamate -> ADP_C10H12N5O10P2 + H_H + Phosphate_HO4P + UDP N acetylmuramoyl L alanyl D gamma glutamyl meso 2 6 diaminopimelate | cytosol | 6.3.2.13 | murE | -
UAGPT3: UDP N acetylglucosamine N acetylmuramyl (pentapeptide)pyrophosphoryl undecaprenol N acetylglucosamine transferase | UDP N acetyl D glucosamine + Undecaprenyl diphospho N acetylmuramoyl L alanyl D glutamyl meso 2 6 diaminopimeloyl D alanyl D alanine -> H_H + Undecaprenyl diphospho N acetylmuramoyl N acetylglucosamine L ala D glu meso 2 6 diaminopimeloyl D ala D ala + UDP_C9H11N2O12P2 | cytosol | 2.4.1.227 | murG | -
ACMAMUT: UDP N acetyl D mannosaminuronic acid transferase | UDP N acetyl D mannosaminouronate + Undecaprenyl diphospho N acetyl glucosamine -> H_H + UDP_C9H11N2O12P2 + Undecaprenyl diphospho N acetylglucosamine N acetylmannosaminuronate | cytosol | 2.4.1.180 | wecG | -
AADDGT: dTDP N 4 acetamido 4,6 dideoxy D galactose transferase | dTDP 4 acetamido 4 6 dideoxy D galactose + Undecaprenyl diphospho N acetylglucosamine N acetylmannosaminuronate -> dTDP_C10H13N2O11P2 + H_H + Undecaprenyl diphospho N acetylglucosamine N acetylmannosaminuronate N acetamido 4 6 dideoxy D galactose | cytosol | 2.4.1.325 | wecF2 | -
UDCPDP: undecaprenyl_diphosphatase | H2O_H2O + Undecaprenyl diphosphate -> H_H + Phosphate_HO4P + Undecaprenyl phosphate | cytosol | - | uppP | -
PAPPT3: phospho N acetylmuramoyl pentapeptide transferase (meso 2,6 diaminopimelate) | Undecaprenyl phosphate + UDP N acetylmuramoyl L alanyl D glutamyl meso 2 6 diaminopimeloyl D alanyl D alanine -> Undecaprenyl diphospho N acetylmuramoyl L alanyl D glutamyl meso 2 6 diaminopimeloyl D alanyl D alanine + UMP_C9H11N2O9P | cytosol | 2.7.8.13 | mraY | -
UDPGD: UDPglucose 6 dehydrogenase | H2O_H2O + 2 NAD+ + UDPglucose_C15H22N2O17P2 -> 3 H_H + 2 Nicotinamide adenine dinucleotide reduced + UDP D glucuronate | cytosol | 1.1.1.22 | ugd | -
G1PACT: glucosamine 1 phosphate N acetyltransferase | Acetyl CoA + D Glucosamine 1 phosphate -> N Acetyl D glucosamine 1 phosphate + CoA + H_H | cytosol | 2.3.1.157, 2.3.1.4 | glmU | -
GDMANE: GDP 4 dehydro 6 deoxy D mannose epimerase | GDP 4 dehydro 6 deoxy D mannose -> GDP 4 oxo L fucose | cytosol | 5 | wcaG2 | -
GF6PTA: glutamine fructose 6 phosphate transaminase | D Fructose 6 phosphate + L Glutamine <-> D Glucosamine 6 phosphate + L Glutamate | cytosol | 2.6.1.16 | glmS | -
PGAMT: phosphoglucosamine_mutase | D Glucosamine 1 phosphate <-> D Glucosamine 6 phosphate | cytosol | 5.4.2.10 | glmM | -
GLUR: glutamate_racemase | D Glutamate <-> L Glutamate | cytosol | 5.1.1.3 | murI | -
KDUI: 5 Dehydro 4 deoxy D glucuronate ketol isomerase | 5 Dehydro 4 deoxy D glucuronate <-> 2 5 Diketo 3 deoxy D gluconate | cytosol | - | kduI | -
TDPADGAT: dTDP 4 amino 4,6 dideoxy D glucose acetyltransferase | Acetyl CoA + dTDP 4 amino 4 6 dideoxy D glucose -> CoA + dTDP 4 acetamido 4 6 dideoxy D galactose + H_H | cytosol | 2.3.1.210 | rffC | -